Serotonin (part 1 of 2)
Homo sapiens, Comparative Toxicogenomics Database, MeSH D012701

Serotonin results in increased activity of protein:
- CFTR (PMID 15151902)
- HTR1A (PMID 31323226)
- MTOR (PMID 27133527)
- RELA (PMID 11076827)
- SLC6A4 (PMID 33785354)

Serotonin affects the secretion of protein:
- CXCL8, IL12B, IL1B, IL6, TNF (PMID 15802305)

Serotonin results in increased expression of mRNA:
- AQP3 (PMID 25766885)
- IL6 (PMID 11076827)
- SORL1 (PMID 24650663)

Serotonin results in increased phosphorylation of protein:
- MAPK1, MAPK3 (PMID 30592962)
- GSK3B (PMID 20190034)

Serotonin binds to protein:
- HTR2B (PMID 9857084)
- SLC18A2 (PMID 7912402)
- SLC6A4 (PMID 16272152)

Serotonin affects the expression of mRNA:
- CXCL8, IL6 (PMID 15802305)

Serotonin results in increased expression of mRNA alternative form:
- ACAT1 (PMID 16157345)

Serotonin results in increased localization of protein:
- PPARG (PMID 25766885)

Interactions in context:
- 2-(2-amino-3-methoxyphenyl)-4H-1-benzopyran-4-one inhibits the reaction [Serotonin results in increased expression of ACAT1 protein] (PMID 16157345)
- AG 1879 inhibits the reaction [Serotonin results in increased expression of ACAT1 protein] (PMID 16157345)
- guanosine 5'-O-(2-thiodiphosphate) inhibits the reaction [Serotonin results in increased expression of ACAT1 protein] (PMID 16157345)
- rottlerin inhibits the reaction [Serotonin results in increased expression of ACAT1 protein] (PMID 16157345)
- sarpogrelate inhibits the reaction [Serotonin results in increased expression of ACAT1 protein] (PMID 16157345)
- sarpogrelate metabolite inhibits the reaction [Serotonin results in increased expression of ACAT1 protein] (PMID 16157345)
- Serotonin results in increased expression of and results in increased activity of ACAT1 protein (PMID 16157345)
- APP protein modified form results in increased susceptibility to Serotonin (PMID 28915354, 34902447)
- Oils, Volatile inhibits the reaction [[APP protein modified form binds to APP protein modified form] which results in increased susceptibility to Serotonin] (PMID 28915354)
- Ursolic Acid inhibits the reaction [APP protein modified form results in increased susceptibility to Serotonin] (PMID 34902447)
- Fluoxetine inhibits the reaction [Serotonin results in increased expression of AQP3 mRNA] (PMID 25766885)
- [Serotonin results in increased localization of and results in increased activity of PPARG protein] which results in increased expression of AQP3 mRNA (PMID 25766885)
- Serotonin inhibits the reaction [7-ketocholesterol results in increased activity of CASP3 protein] (PMID 24650663)
- Serotonin inhibits the reaction [7-ketocholesterol results in increased activity of CASP7 protein] (PMID 24650663)
- CAT protein inhibits the reaction [N-Methyl-3,4-methylenedioxyamphetamine results in decreased abundance of Serotonin] (PMID 11435997)
- Serotonin promotes the reaction [Isoproterenol results in increased activity of CFTR protein] (PMID 15151902)
- [MPO protein co-treated with XDH protein co-treated with Acetaldehyde co-treated with Serotonin] affects the metabolism of and binds to GAPDH protein (PMID 23009681)
- [tryptamine-4,5-dione co-treated with Serotonin] affects the metabolism of and binds to GAPDH protein (PMID 23009681)
- Endocannabinoids inhibits the reaction [Serotonin binds to and results in increased activity of HTR1A protein] (PMID 30102254)
- N-(2-(4-(2-methoxyphenyl)-1-piperazinyl)ethyl)-N-(2-pyridinyl)cyclohexanecarboxamide inhibits the reaction [Serotonin results in increased activity of HTR1A protein] (PMID 31323226)
- Serotonin binds to and results in increased activity of HTR1A protein (PMID 30102254)
- Endocannabinoids inhibits the reaction [Serotonin binds to and results in increased activity of HTR1B protein] (PMID 30102254)
- Serotonin binds to and results in increased activity of HTR1B protein (PMID 30102254)
- HTR1D gene polymorphism affects the abundance of Serotonin (PMID 17203304)
- Endocannabinoids inhibits the reaction [Serotonin binds to and results in increased activity of HTR1E protein] (PMID 30102254)
- Serotonin binds to and results in increased activity of HTR1E protein (PMID 30102254)
- Endocannabinoids inhibits the reaction [Serotonin binds to and results in increased activity of HTR1F protein] (PMID 30102254)
- Serotonin binds to and results in increased activity of HTR1F protein (PMID 30102254)
- HTR2A gene SNP results in decreased susceptibility to Serotonin (PMID 16314884)
- HTR2A protein affects the susceptibility to Serotonin (PMID 16314884)
- Serotonin binds to and results in increased activity of HTR2A protein (PMID 16314884)
- [Serotonin binds to and results in increased activity of HTR2A protein] which results in increased expression of and results in increased secretion of IL6 protein (PMID 11076827)
- 1-(5-fluoropentyl)-3-(1-naphthoyl)indole inhibits the reaction [Serotonin binds to and results in increased activity of HTR2B protein] (PMID 27449567)
- 1-(8-bromobenzo(1,2-b;4,5-b')difuran-4-yl)-2-aminopropane inhibits the reaction [Serotonin binds to HTR2B protein] (PMID 9857084)
- 1-pentyl-3-(1-naphthoyl)indole inhibits the reaction [Serotonin binds to and results in increased activity of HTR2B protein] (PMID 27449567)
- 4-ethylnaphthalen-1-yl-(1-pentylindol-3-yl)methanone inhibits the reaction [Serotonin binds to and results in increased activity of HTR2B protein] (PMID 27449567)
- JWH-073 inhibits the reaction [Serotonin binds to and results in increased activity of HTR2B protein] (PMID 27449567)
- Serotonin binds to and results in increased activity of HTR2B protein (PMID 27449567)
- 1-Butanol promotes the reaction [Serotonin binds to and results in increased activity of [HTR3A protein binds to HTR3A protein]] (PMID 17360702)
- 1-Butanol promotes the reaction [Serotonin binds to and results in increased activity of [HTR3A protein binds to HTR3B protein]] (PMID 17360702)
- 1-Propanol promotes the reaction [Serotonin binds to and results in increased activity of [HTR3A protein binds to HTR3A protein]] (PMID 17360702)
- 1-Propanol promotes the reaction [Serotonin binds to and results in increased activity of [HTR3A protein binds to HTR3B protein]] (PMID 17360702)
- Ethanol promotes the reaction [Serotonin binds to and results in increased activity of [HTR3A protein binds to HTR3A protein]] (PMID 17360702)
- Ethanol promotes the reaction [Serotonin binds to and results in increased activity of [HTR3A protein binds to HTR3B protein]] (PMID 17360702)
- Hexanols inhibits the reaction [Serotonin binds to and results in increased activity of [HTR3A protein binds to HTR3A protein]] (PMID 17360702)
- Hexanols inhibits the reaction [Serotonin binds to and results in increased activity of [HTR3A protein binds to HTR3B protein]] (PMID 17360702)
- Octanols inhibits the reaction [Serotonin binds to and results in increased activity of [HTR3A protein binds to HTR3A protein]] (PMID 17360702)
- Octanols inhibits the reaction [Serotonin binds to and results in increased activity of [HTR3A protein binds to HTR3B protein]] (PMID 17360702)
- Pentanols promotes the reaction [Serotonin binds to and results in increased activity of [HTR3A protein binds to HTR3A protein]] (PMID 17360702)
- Pentanols promotes the reaction [Serotonin binds to and results in increased activity of [HTR3A protein binds to HTR3B protein]] (PMID 17360702)
- Serotonin binds to and results in increased activity of [HTR3A protein binds to HTR3A protein] (PMID 17360702)
- Serotonin binds to and results in increased activity of [HTR3A protein binds to HTR3B protein] (PMID 17360702)
- [Serotonin binds to and results in increased activity of HTR7 protein] which results in increased abundance of Cyclic AMP (PMID 14578406)
- calphostin C inhibits the reaction [Serotonin results in increased expression of and results in increased secretion of IL6 protein] (PMID 11076827)
- Ketanserin inhibits the reaction [Serotonin results in increased expression of and results in increased secretion of IL6 protein] (PMID 11076827)
- sarpogrelate inhibits the reaction [Serotonin results in increased expression of and results in increased secretion of IL6 protein] (PMID 11076827)
- Serotonin results in increased expression of and results in increased secretion of IL6 protein (PMID 11076827)
- ITGB3 gene polymorphism affects the abundance of Serotonin (PMID 16724005, 17203304)
- 1-(8-bromobenzo(1,2-b;4,5-b')difuran-4-yl)-2-aminopropane inhibits the reaction [MAOA protein results in increased degradation of Serotonin] (PMID 30036687)
- 3,4-Methylenedioxyamphetamine inhibits the reaction [MAOA protein results in decreased amination of Serotonin] (PMID 26721607)
- Clorgyline inhibits the reaction [MAOA protein results in increased degradation of Serotonin] (PMID 30036687)
- Isocarboxazid inhibits the reaction [MAOA protein results in increased degradation of Serotonin] (PMID 30036687)
- MAOA gene polymorphism results in increased abundance of Serotonin (PMID 18405062)
- MAOA protein results in decreased amination of Serotonin (PMID 26721607)
- MAOA protein results in increased degradation of Serotonin (PMID 30036687)
- MAOA protein results in increased metabolism of Serotonin (PMID 10647887)
- Moclobemide inhibits the reaction [MAOA protein results in decreased amination of Serotonin] (PMID 26721607)
- N-Methyl-3,4-methylenedioxyamphetamine inhibits the reaction [MAOA protein results in decreased amination of Serotonin] (PMID 26721607)
- Phenylpropanolamine inhibits the reaction [MAOA protein results in increased degradation of Serotonin] (PMID 3961266)
- 3,4-Methylenedioxyamphetamine inhibits the reaction [MAOB protein results in decreased amination of Serotonin] (PMID 26721607)
- MAOB protein results in decreased amination of Serotonin (PMID 26721607)
- N-Methyl-3,4-methylenedioxyamphetamine inhibits the reaction [MAOB protein results in decreased amination of Serotonin] (PMID 26721607)
- [MPO protein co-treated with XDH protein co-treated with Acetaldehyde] promotes the reaction [Serotonin binds to Acetylcysteine] (PMID 23009681)
- sarpogrelate inhibits the reaction [Serotonin results in increased activity of MTOR protein] (PMID 27133527)
- Sirolimus inhibits the reaction [Serotonin results in increased activity of MTOR protein] (PMID 27133527)
- PARP1 affects the abundance of Serotonin (PMID 21990073)
- Fluoxetine inhibits the reaction [Serotonin results in increased localization of PPARG protein] (PMID 25766885)
- 1-Methyl-4-phenylpyridinium inhibits the reaction [SLC18A1 protein results in increased uptake of Serotonin] (PMID 8245983)
- Dopamine inhibits the reaction [SLC18A1 protein results in increased uptake of Serotonin] (PMID 8245983)
- Histamine inhibits the reaction [SLC18A1 protein results in increased uptake of Serotonin] (PMID 8245983)
- Norepinephrine inhibits the reaction [SLC18A1 protein results in increased uptake of Serotonin] (PMID 8245983)
- phenethylamine inhibits the reaction [SLC18A1 protein results in increased uptake of Serotonin] (PMID 8245983)
- Reserpine inhibits the reaction [SLC18A1 protein results in increased uptake of Serotonin] (PMID 8245983)
- SLC18A1 protein results in increased uptake of Serotonin (PMID 8245983)
- Tetrabenazine inhibits the reaction [SLC18A1 protein results in increased uptake of Serotonin] (PMID 8245983)
- SLC18A2 gene SNP affects the uptake of Serotonin (PMID 15475732)
- Serotonin inhibits the reaction [SLC22A16 protein results in increased uptake of Tetraethylammonium] (PMID 15963465)
- SLC22A3 protein results in increased uptake of Serotonin (PMID 20858707)
- SLC29A4 protein results in increased uptake of Serotonin (PMID 20858707)
- Serotonin inhibits the reaction [SLC47A1 protein results in increased uptake of 1-Methyl-4-phenylpyridinium] (PMID 22419765)
- Serotonin inhibits the reaction [SLC47A2 protein results in increased uptake of 1-Methyl-4-phenylpyridinium] (PMID 22419765)
- SLC6A2 protein promotes the reaction [Serotonin results in increased activity of TAAR1 protein] (PMID 17234900)
- SLC6A3 protein promotes the reaction [Serotonin results in increased activity of TAAR1 protein] (PMID 17234900)
- SLC6A3 protein results in increased uptake of Serotonin (PMID 17250655)
- 4-methylaminorex inhibits the reaction [SLC6A4 protein results in increased uptake of Serotonin] (PMID 30776375)
- Cocaine inhibits the reaction [Serotonin results in increased activity of SLC6A4 protein] (PMID 33785354)
- Lamivudine promotes the reaction [SLC6A4 protein results in increased uptake of Serotonin] (PMID 16476009)
- Monensin promotes the reaction [para-methyl-4-methylaminorex inhibits the reaction [SLC6A4 protein results in increased uptake of Serotonin]] (PMID 29908239)
- N-Methyl-3,4-methylenedioxyamphetamine inhibits the reaction [SLC6A4 protein results in increased uptake of Serotonin] (PMID 29908239, 30776375)
- para-methyl-4-methylaminorex inhibits the reaction [SLC6A4 protein results in increased uptake of Serotonin] (PMID 29908239)
- Ribavirin promotes the reaction [SLC6A4 protein results in increased uptake of Serotonin] (PMID 16476009)
- SLC6A4 gene polymorphism affects the abundance of Serotonin (PMID 17203304)
- [SLC6A4 gene polymorphism results in decreased uptake of Serotonin] which results in decreased susceptibility to Clozapine (PMID 20452607)
- SLC6A4 protein promotes the reaction [Serotonin results in increased activity of TAAR1 protein] (PMID 17234900)
- SLC6A4 protein results in increased uptake of Serotonin (PMID 16476009, 20452607, 29908239)
- sarpogrelate inhibits the reaction [Serotonin results in increased expression of SORL1 mRNA] (PMID 24650663)
- STXBP3 protein affects the secretion of Serotonin (PMID 18556422)
- SULT1A1 protein results in increased sulfation of Serotonin (PMID 11181495)
- SULT1A3 protein results in increased sulfation of Serotonin (PMID 11181495)
- TPH1 gene polymorphism affects the abundance of Serotonin (PMID 17203304)
- TPH1 gene polymorphism results in increased abundance of Serotonin (PMID 18405062)
- TRPA1 mRNA affects the reaction [Acrolein results in increased secretion of Serotonin] (PMID 19507004)
- TRPA1 mRNA affects the reaction [allyl isothiocyanate results in increased secretion of Serotonin] (PMID 19507004)
- TRPA1 mRNA affects the reaction [cinnamaldehyde results in increased secretion of Serotonin] (PMID 19507004)
- bisphenol A inhibits the reaction [UGT1A6 protein results in increased glucuronidation of Serotonin] (PMID 18214896)
- UGT1A6 gene polymorphism affects the glucuronidation of Serotonin (PMID 15761113)
- UGT1A6 gene polymorphism affects the glucuronidation of Serotonin metabolite (PMID 15761113)
- UGT1A6 protein results in increased glucuronidation of Serotonin (PMID 15761113, 15761114, 18214896)
- UGT1A6 protein results in increased glucuronidation of Serotonin metabolite (PMID 15761113)
- [Glucose co-treated with Serotonin] results in increased expression of VCAM1 protein (PMID 22785018)
- sarpogrelate inhibits the reaction [[Glucose co-treated with Serotonin] results in increased expression of VCAM1 protein] (PMID 22785018)

Effects on cell and tissue processes:
- Serotonin inhibits the reaction [7-ketocholesterol results in increased activation of cysteine-type endopeptidase activity involved in apoptotic process], in Muscle, Smooth, Vascular, Cells, Cultured (PMID 24650663)
